Organism: Homo sapiens

Regulation collected from pathway and interaction resources:
- MYC (Myc proto-oncogene protein) induces transcription of [this gene product] [DoRothEA-A, ENCODE-proximal, HTRI, HTRIdb, RegNetwork, TRED, DoRothEA confidence A; PMID 12695333]

Intercellular roles and location: intracellular

Target: SURF6
Identifier: O75683
Protein name: Surfeit locus protein 6